MNXR171179: reaction in the MetaNetX namespace

Reaction: 5-methyl-CTP (MNXM1100961) + H2O (WATER) = diphosphate (MNXM11) + 5-methyl-CMP (MNXM151415) + H(+) (MNXM1)
Mass and charge balanced.

The same reaction in each source database:
- Rhea 58732: 5-methyl-CTP + H2O = 5-methyl-CMP + diphosphate + H(+)
